Operon: putA
Species: Escherichia coli K-12 MG1655
Database: RegulonDB 14.5
Location: 1074920-1078882, reverse strand
Promoter sequences: the transcription start is the capital letter

Genes in order:
1. putA (b1014): fused DNA-binding transcriptional repressor / proline dehydrogenase / 1-pyrroline-5-carboxylate dehydrogenase PutA

Transcription units:
- putA, from promoter putAp (sigma70), start -43 from putA, sequence ttgctacgcatgtcacatttaacatggttgcacaaagttgcaacatcatggatatttcacGataacgttaagttgcacctt; activated by MarA; repressed by PutA, BasR-phosphorylated. Unrated evidence, PMID 3325781.
